Organism: Coxiella burnetii (strain RSA 331 / Henzerling II)

Member: Thymidylate synthase, gene thyA (COXBURSA331_A1731), UniProt A9N980, EC 2.1.1.45
  dUMP + (6R)-5,10-methylene-5,6,7,8-tetrahydrofolate = 7,8-dihydrofolate + dTMP [RHEA:12104]
  Location: Cytoplasm
  Evidence for the pathway: by sequence model

Pathway: dTTP biosynthesis (pyrimidine metabolism) in Coxiella burnetii (strain RSA 331 / Henzerling II).
